Caption: Tat pathway: TatA, TatC, transport folded proteins across the cell membrane; Sec pathway: SecA, SecDF, SecYEG, transport of unfolded proteins, often occurs immediately after translation; FtsY, receptor of SRP (signal recognition particle) pathway; MFS: transport of small molecules through facilitated diffusion or secondary active transport; ABC transporters: participate in the active transport of a variety of small molecule substrates
Paper: Metabolic Engineering Strategy for Bacillus subtilis Producing MK-7. Shiying Wu, et al. Foods. 2025 Dec;14(23). PMC12692220, F3
Pathway figure: Metabolic Engineering Strategy for Bacillus subtilis Producing MK-7
